Kinetic measurements of one enzymatic reaction
Haemophilus influenzae: D-ribitol-5-phosphate cytidylyltransferase (EC 2.7.7.40).
  - forward direction; rate law Michaelis-Menten; recombinant; pH 7.2, 25 °C; kcat 12 s^-1, Km(D-Ribitol 5-phosphate) 7.5e-05 M, concentration(D-Ribitol 5-phosphate) 0 to 0.0006 M, concentration(CTP) 0.0005 M
Haemophilus influenzae: D-ribitol-5-phosphate cytidylyltransferase (EC 2.7.7.40). Source: Bifunctional catalysis by CDP-ribitol synthase: convergent recruitment of reductase and cytidylyltransferase activities in Haemophilus influenzae and Staphylococcus aureus (PMID 15362865).
  - forward direction; rate law Ordered Bi Bi; recombinant; pH 7.2, 22 °C; concentration(CTP) 2.5e-06 to 4.25e-05 M, concentration(D-Ribitol 5-phosphate) 1e-05 to 8e-05 M, kcat 23.5 ± 1.42 s^-1, kcat/Km(CTP) 2.76e+06 M^-1 s^-1, Km(CTP) 8.51e-06 ± 1.5e-06 M, concentration(unknown compound) 1e-10 M, Kd(CTP) 1.5e-05 ± 6.1e-06 M, kcat/Km(D-Ribitol 5-phosphate) 1.59e+06 M^-1 s^-1, Km(D-Ribitol 5-phosphate) 1.47e-05 ± 3.5e-06 M
  - forward direction; rate law Mixed noncompetitive product inhibition; recombinant; pH 7.2, 22 °C; kcat 23.5 ± 1.42 s^-1, concentration(CTP) 2e-05 M, Ki(CDPribitol) 4.08e-05 ± 2.5e-06 M, Km(D-Ribitol 5-phosphate) 1.47e-05 ± 3.5e-06 M, concentration(unknown compound) 1e-10 M, concentration(CDPribitol) 0 to 0.0002 M, concentration(D-Ribitol 5-phosphate) 1e-05 to 0.000175 M
  - forward direction; rate law Noncompetitive/mixed product inhibition; recombinant; pH 7.2, 22 °C; concentration(unknown compound) 1e-10 M, kcat 23.5 ± 1.42 s^-1, Km(CTP) 8.51e-06 ± 1.5e-06 M, concentration(CDPribitol) 0 to 0.0002 M, Ki(CDPribitol) 1.97e-08 ± 3.5e-09 M, concentration(D-Ribitol 5-phosphate) 4e-05 M, Ki(CDPribitol) 0.000114 ± 5.6e-05 M, concentration(CTP) 7.5e-06 to 4e-05 M
  - forward direction; rate law Competitive product inhibition; recombinant; pH 7.2, 22 °C; concentration(CTP) 2e-05 M, Ki(Diphosphate) 9.4e-06 ± 1.42e-06 M, kcat 23.5 ± 1.42 s^-1, concentration(D-Ribitol 5-phosphate) 1e-05 to 0.000175 M, concentration(Diphosphate) 0 to 6e-05 M, concentration(unknown compound) 1e-10 M, Km(D-Ribitol 5-phosphate) 1.47e-05 ± 3.5e-06 M
  - forward direction; rate law Mixed noncompetitive product inhibition; recombinant; pH 7.2, 22 °C; concentration(unknown compound) 1e-10 M, concentration(D-Ribitol 5-phosphate) 4e-05 M, Km(CTP) 8.51e-06 ± 1.5e-06 M, concentration(CTP) 7.5e-06 to 4e-05 M, kcat 23.5 ± 1.42 s^-1, concentration(Diphosphate) 0 to 6e-05 M, Ki(Diphosphate) 4.8e-05 ± 5.6e-06 M
Haemophilus influenzae: D-ribitol-5-phosphate cytidylyltransferase (EC 2.7.7.40), bcs1 (Q48230). Source: acs1 of Haemophilus influenzae type a capsulation locus region II encodes a bifunctional ribulose 5-phosphate reductase- CDP-ribitol pyrophosphorylase (PMID 10094675).
  - forward direction; recombinant; pH 7.1, 30 °C; Km(D-Ribitol 5-phosphate) 3.7e-05 M, Km(CTP) 0.00015 M, concentration(D-Ribitol 5-phosphate) 0 to 0.0002 M, concentration(CTP) 0 to 0.0002 M, Vmax 0.0002617 mol s^-1 g^-1
Haemophilus influenzae: D-ribitol-5-phosphate cytidylyltransferase (EC 2.7.7.40), bcs1 (Q48230). Source: Reduction precedes cytidylyl transfer without substrate channeling in distinct active sites of the bifunctional CDP-ribitol synthase from Haemophilus influenzae (PMID 11305920).
  - forward direction; rate law Michaelis-Menten; recombinant; pH 7.2, 25 °C; kcat/Km(D-Ribitol 5-phosphate) 1e+05 M^-1 s^-1, concentration(CTP) 0.0005 M, kcat 13 ± 0.5 s^-1, concentration(D-Ribitol 5-phosphate) 0 to 0.0006 M, Km(D-Ribitol 5-phosphate) 0.00013 ± 1.2e-05 M
  - forward direction; rate law Michaelis-Menten; recombinant; pH 7.2, 25 °C; kcat/Km(CTP) 1.3e+05 M^-1 s^-1, concentration(CTP) 0 to 0.0005 M, Km(CTP) 9.9e-05 ± 9.1e-06 M, concentration(D-Ribitol 5-phosphate) 0.0006 M, kcat 13 ± 0.5 s^-1
  - forward direction
  - forward direction; rate law Michaelis-Menten; recombinant; pH 7.2, 25 °C; Km(CTP) 7.4e-05 M, concentration(CTP) 0 to 0.0005 M, concentration(D-Ribitol 5-phosphate) 0.0006 M, kcat 12 s^-1
Staphylococcus aureus: D-ribitol-5-phosphate cytidylyltransferase (EC 2.7.7.40). Source: Bifunctional catalysis by CDP-ribitol synthase: convergent recruitment of reductase and cytidylyltransferase activities in Haemophilus influenzae and Staphylococcus aureus (PMID 15362865).
  - forward direction; rate law Ordered Bi Bi; recombinant; pH 7.2, 22 °C; kcat 76.8 ± 6.5 s^-1, concentration(D-Ribitol 5-phosphate) 0.0005 to 0.008 M, concentration(CTP) 5e-05 to 0.0008 M, kcat/Km(CTP) 9.73e+05 M^-1 s^-1, Km(D-Ribitol 5-phosphate) 0.00128 ± 0.00039 M, concentration(unknown compound) 5e-10 M, kcat/Km(D-Ribitol 5-phosphate) 5.98e+04 M^-1 s^-1, Km(CTP) 7.89e-05 ± 3.32e-05 M, Kd(CTP) 0.000376 ± 0.000168 M
  - forward direction; rate law Mixed noncompetitive product inhibition; recombinant; pH 7.2, 22 °C; Ki(CDPribitol) 0.00042 ± 3e-05 M, kcat 76.8 ± 6.5 s^-1, concentration(unknown compound) 5e-10 M, Km(D-Ribitol 5-phosphate) 0.00128 ± 0.00039 M, concentration(CDPribitol) 0 to 0.0005 M, concentration(D-Ribitol 5-phosphate) 0.0005 to 0.008 M, concentration(CTP) 0.0002 M
  - forward direction; rate law Competitive product inhibition; recombinant; pH 7.2, 22 °C; Ki(CDPribitol) 0.00034 ± 5e-05 M, Km(CTP) 7.89e-05 ± 3.32e-05 M, concentration(CDPribitol) 0 to 0.0005 M, concentration(D-Ribitol 5-phosphate) 0.002 M, concentration(CTP) 5e-05 to 0.0005 M, concentration(unknown compound) 5e-10 M, kcat 76.8 s^-1
  - forward direction; rate law Noncompetitive/mixed product inhibition; recombinant; pH 7.2, 22 °C; concentration(unknown compound) 5e-10 M, Km(D-Ribitol 5-phosphate) 0.00128 M, concentration(CTP) 0.0002 M, concentration(D-Ribitol 5-phosphate) 0.0005 to 0.008 M, kcat 76.8 ± 6.5 s^-1, Ki(Diphosphate) 0.00204 ± 0.00021 M, concentration(Diphosphate) 0 to 0.004 M
  - forward direction; rate law Noncompetitive/mixed product inhibition; recombinant; pH 7.2, 22 °C; concentration(D-Ribitol 5-phosphate) 0.002 M, Ki(Diphosphate) 0.00139 ± 0.00017 M, Km(CTP) 7.89e-05 ± 3.32e-05 M, concentration(CTP) 5e-05 to 0.0005 M, concentration(Diphosphate) 0 to 0.004 M, kcat 76.8 ± 6.5 s^-1, concentration(unknown compound) 5e-10 M
Staphylococcus aureus: D-ribitol-5-phosphate cytidylyltransferase (EC 2.7.7.40), tarJ' (Q2G1C4), tarI' (Q2G2C4). Source: Duplication of teichoic acid biosynthetic genes in Staphylococcus aureus leads to functionally redundant poly(ribitol phosphate) polymerases (PMID 18556787).
  - forward direction; recombinant; pH 7.2, 22 °C; concentration(D-Ribitol 5-phosphate) 0.0005 to 0.008 M, kcat/Km(D-Ribitol 5-phosphate) 6.53e+05 M^-1 s^-1, kcat 66.7 ± 1.4 s^-1, concentration(CTP) 5e-05 to 0.0008 M, Km(D-Ribitol 5-phosphate) 0.0001022 ± 9.6e-06 M, Km(CTP) 3.87e-05 ± 6.2e-06 M, kcat/Km(CTP) 1.72e+06 M^-1 s^-1

Reaction: CTP + D-Ribitol 5-phosphate <-> Diphosphate + CDPribitol (SABIO-RK)